CTP biosynthesis via de novo pathway in Shigella boydii serotype 18 (strain CDC 3083-94 / BS512)

Class: Pyrimidine metabolism

Sub-pathway: CTP from UDP
Step 2 of 2: CTP synthase, gene pyrG (SbBS512_E3093), UniProt B2TZF3, EC 6.3.4.2
  UTP + L-glutamine + ATP + H2O = CTP + L-glutamate + ADP + phosphate + 2 H(+) [RHEA:26426]
  L-glutamine + H2O = L-glutamate + NH4(+) [RHEA:15889]
  UTP + NH4(+) + ATP = CTP + ADP + phosphate + 2 H(+) [RHEA:16597]
  Regulation: Allosterically activated by GTP, when glutamine is the substrate; GTP has no effect on the reaction when ammonia is the substrate. The allosteric effector GTP functions by stabilizing the protein conformation that binds the tetrahedral intermediate(s) formed during glutamine hydrolysis. Inhibited by the product CTP, via allosteric rather than competitive inhibition.
  Evidence for the pathway: by sequence model
